Genomic context for genes involved in the trail in Fig. a
CoMetGeNe: mining conserved neighborhood patterns in metabolic and genomic contexts. Alexandra Zaharia, et al. BMC Bioinformatics. 2019;20:19. PMC6327494, F5

Genomic context for genes involved in the trail in Fig. a. Two additional reactions are shown: R02291 (EC 1.2.1.11) linking reactions R00480 (EC 2.7.2.4) and {R01773, R01775} (EC 1.1.1.3), and R01518 (EC 5.4.2.12) representing a phosphoglycerate mutase activity farther along the glycine, serine, and threonine metabolism pathway. Neighboring genes are linked by an edge. Genes are color-coded according to the reactions in which the enzymes they encode take part. Two pairs of neighboring genes on different strands of the bacterial chromosome are shown for L. acidophilus (lac) and G. aurantiaca (gau). The gene in white in T. thermophilus (tth) encodes a hypothetical protein. D. acetiphilus (dap) and R. baltica (rba) exhibit a similar gene ordering pattern to N. defluvii (nde), D. indicum (din), and B. fragilis (bfr) (see text)
